Zearalenone
organism not stated, Comparative Toxicogenomics Database, MeSH D015025

Zearalenone binds to protein:
- ESR1, ESR2 (PMID 22898043)

Zearalenone results in decreased activity of protein:
- AKR1C3 (PMID 16023337)

Effects on cell and tissue processes:
- Zearalenone results in increased cellular response to DNA damage stimulus (PMID 24512812)
- Zearalenone results in increased DNA modification, in Genitalia (PMID 29864477)
- Zearalenone results in decreased establishment of Sertoli cell barrier, in Genitalia (PMID 29864477)
- Zearalenone results in decreased germ cell development, in Genitalia (PMID 29864477)
- Zearalenone results in increased inflammatory response, in Genitalia (PMID 29864477)
- Zearalenone results in increased lipid oxidation, in Genitalia (PMID 29864477)
- [Zearalenone results in increased lipid oxidation] which results in increased abundance of Lipid Peroxides, in Genitalia (PMID 29864477)
- Zearalenone results in increased negative regulation of reproductive process, in Genitalia (PMID 29864477)
- Zearalenone results in increased positive regulation of apoptotic process, in Genitalia (PMID 29864477)
- Zearalenone results in increased positive regulation of intracellular estrogen receptor signaling pathway (PMID 30192161)
- Zearalenone affects regulation of embryonic development, in Embryonic Structures (PMID 29864477)
- Zearalenone affects regulation of hormone metabolic process, in Endocrine System (PMID 29864477)
- Zearalenone results in decreased testosterone secretion (PMID 24512812)
